Reaction: H+ + NADPH + Galactose <-> NADP+ + Galactitol (SABIO-RK)

Arabidopsis thaliana: With NAD(+) or NADP(+) as acceptor (EC 1.1.1), AKR4C9 (Q0PGJ6). Source: Characterization of two novel aldo-keto reductases from Arabidopsis: expression patterns, broad substrate specificity, and an open active-site structure suggest a role in toxicant metabolism following stress (PMID 19616008).
  - NADPH + H+ + Galactose => Galactitol + NADP+; rate law Michaelis-Menten; recombinant; pH 7, 25 °C; kcat 0.5 ± 0.2333 s^-1, kcat/Km(Galactose) 4.167 M^-1 s^-1, Km(Galactose) 0.000121 ± 2.3e-05 M, concentration(NADPH) 0.00015 M